MNXR168317: reaction in the MetaNetX namespace

Reaction: 1-hexadecanoyl-sn-glycerol (MNXM1107665) + ATP (MNXM3) = H(+) (MNXM1) + ADP (MNXM40333) + 1-hexadecanoyl-sn-glycero-3-phosphate (MNXM732965)
Mass and charge balanced.
Compounds:
- 1-hexadecanoyl-sn-glycerol (MNXM1107665; chebi:75542), C19H38O4, charge 0, SMILES CCCCCCCCCCCCCCCC(=O)OC[C@@H](O)CO
- ATP (MNXM3; chebi:30616), C10H12N5O13P3, charge -4, SMILES NC1=NC=NC2=C1N=CN2[C@@H]1O[C@H](COP(=O)([O-])OP(=O)([O-])OP(=O)([O-])[O-])[C@@H](O)[C@H]1O
- H(+) (MNXM1; mnx:PROTON), H, charge 1, SMILES [H+]
- ADP (MNXM40333; chebi:456216), C10H12N5O10P2, charge -3, SMILES NC1=NC=NC2=C1N=CN2[C@@H]1O[C@H](COP(=O)([O-])OP(=O)([O-])[O-])[C@@H](O)[C@H]1O
- 1-hexadecanoyl-sn-glycero-3-phosphate (MNXM732965; chebi:57518), C19H37O7P, charge -2, SMILES CCCCCCCCCCCCCCCC(=O)OC[C@@H](O)COP(=O)([O-])[O-]

The same reaction in each source database:
- Rhea 43308: 1-hexadecanoyl-sn-glycerol + ATP = 1-hexadecanoyl-sn-glycero-3-phosphate + ADP + H(+)
